MetaCyc pathway: urate conversion to allantoin III

4 reactions in ModelSEED biochemistry, ordered through shared intermediates.

1. rxn04453 | 5-hydroxyisourate amidohydrolase | H2O + 5-Hydroxyisourate => H+ + 5-Hydroxy-2-oxo-4-ureido-2,5-dihydro-1H-imidazole-5-carboxylate | EC 3.5.2.17
2. rxn04456 | 2-oxo-4-hydroxy-4-carboxy-5-ureidoimidazoline decarboxylase | H+ + 5-Hydroxy-2-oxo-4-ureido-2,5-dihydro-1H-imidazole-5-carboxylate => CO2 + Allantoin | EC 4.1.1.-
3. rxn46430 | unnamed reaction | O2 + Urate + Donor-H2 <=> H2O + Acceptor
4. rxn24134 | RXN-6201.x | H+ + 5-Hydroxy-2-oxo-4-ureido-2,5-dihydro-1H-imidazole-5-carboxylate => CO2 + (S)(+)-Allantoin | EC 4.1.1.97

Classes: Urate Degradation; Aromatic Compound Degradation; Degradation/Utilization/Assimilation